Enzyme: MYLK
Organism: Homo sapiens
Modification: phosphorylation
Protein name: Myosin light chain kinase, smooth muscle

Substrates and sites (the sources may list a subunit or partner of the modifying enzyme):
CALD1: Ser744 [SIGNOR; PMID 20536391]
MYL12A: Thr18 [REACH, Sparser, dbPTM; PMID 11815633, 23790394, 29046396, 17924679, 19690332]
MYL12B: Thr19 [HPRD, PhosphoSite, REACH, RLIMS-P, SIGNOR, Sparser, dbPTM; PMID 1178183, 12429016, 15096528, 24983477, 26334100, 27643564, 33234690, 11942626, 15946647]; Ser20 [HPRD, PhosphoSite, REACH, RLIMS-P, SIGNOR, Sparser, dbPTM; PMID 1178183, 15096528, 16460276, 22120626, 24983477, 26334100, 27643564, 27735862, 33234690, 11942626, 12429016, 15946647]
MYL2: Ser15 [PhosphoSite, REACH; PMID 22120626]
MYL9: Thr19 [HPRD, PhosphoSite, REACH, SIGNOR, Sparser, dbPTM, phosphoELM; PMID 19851336, 26334100, 27643564, 29567090, 11942626, 17287340, 18669648, 21457715]; Ser20 [HPRD, PhosphoSite, SIGNOR, Sparser, phosphoELM; PMID 19851336, 26334100, 27643564, 27735862]